Network: Yersinia YopP/J to TLR2/4-NFKB signaling pathway
KEGG network element N00860, Homo sapiens
Type: Pathogen

## Definition
YopP/J -| IKK

## Steps
(1) YopP/J (yopJ) inhibits IKK (IKBKB).

## Perturbants
  K08598 (YopP/J)  yopJ; YopJ protease family

## Genes
  IKBKB; inhibitor of nuclear factor kappa B kinase subunit beta (GeneID 3551)

## Network maps
  TLR signaling (viruses and bacteria) (nt06121)

## Pathways
  Yersinia infection (hsa05135)

## Diseases
  Plague (H00297)
  Yersiniosis (H00298)

## References
  Zhou L et al. Yersinia YopJ inhibits pro-inflammatory molecule expression in human bronchial epithelial cells. Respir Physiol Neurobiol 140:89-97 (2004) doi:10.1016/j.resp.2003.12.003
  Zhang Y et al. Inhibition of MAPK and NF-kappa B pathways is necessary for rapid apoptosis in macrophages infected with Yersinia. J Immunol 174:7939-49 (2005) doi:10.4049/jimmunol.174.12.7939
